atheronal-B
Homo sapiens, Comparative Toxicogenomics Database, MeSH C512175

Effects on cell and tissue processes:
- [Ozone results in increased cholesterol metabolic process] which results in increased chemical synthesis of atheronal-B, in Bronchi, Epithelial Cells, Cell Line (PMID 27703007)
- [Ozone results in increased cholesterol metabolic process] which results in increased chemical synthesis of atheronal-B, in Bronchi, Epithelial Cells, Cells, Cultured (PMID 27703007)
- atheronal-B results in increased positive regulation of NF-kappaB transcription factor activity, in Bronchi, Epithelial Cells, Cell Line (PMID 27703007)
